2-(1,3-dimethyl-2,6-dioxo-1,2,3,6-tetrahydro-7H-purin-7-yl)-N-(4-isopropylphenyl)acetamide
Mus musculus, Comparative Toxicogenomics Database, MeSH C552888

2-(1,3-dimethyl-2,6-dioxo-1,2,3,6-tetrahydro-7H-purin-7-yl)-N-(4-isopropylphenyl)acetamide results in decreased expression of protein:
- Il13, Il5 (PMID 19458046)

2-(1,3-dimethyl-2,6-dioxo-1,2,3,6-tetrahydro-7H-purin-7-yl)-N-(4-isopropylphenyl)acetamide results in decreased expression of mRNA:
- Muc5ac (PMID 19458046)

Interactions in context:
- 2-(1,3-dimethyl-2,6-dioxo-1,2,3,6-tetrahydro-7H-purin-7-yl)-N-(4-isopropylphenyl)acetamide inhibits the reaction [safranal results in increased secretion of CALCA protein] (PMID 30636360)
- 2-(1,3-dimethyl-2,6-dioxo-1,2,3,6-tetrahydro-7H-purin-7-yl)-N-(4-isopropylphenyl)acetamide inhibits the reaction [Toluene 2,4-Diisocyanate affects the localization of CDH1 protein] (PMID 30517707)
- 2-(1,3-dimethyl-2,6-dioxo-1,2,3,6-tetrahydro-7H-purin-7-yl)-N-(4-isopropylphenyl)acetamide inhibits the reaction [Toluene 2,4-Diisocyanate results in increased phosphorylation of and results in increased activity of and affects the localization of CTNNB1 protein] (PMID 30517707)
- 2-(1,3-dimethyl-2,6-dioxo-1,2,3,6-tetrahydro-7H-purin-7-yl)-N-(4-isopropylphenyl)acetamide inhibits the reaction [2-chloroethyl ethyl sulfide results in increased expression of CXCL1 protein] (PMID 29535050)
- 2-(1,3-dimethyl-2,6-dioxo-1,2,3,6-tetrahydro-7H-purin-7-yl)-N-(4-isopropylphenyl)acetamide inhibits the reaction [Acetaminophen results in increased secretion of CXCL1 protein] (PMID 20720158)
- 2-(1,3-dimethyl-2,6-dioxo-1,2,3,6-tetrahydro-7H-purin-7-yl)-N-(4-isopropylphenyl)acetamide inhibits the reaction [carvacrol inhibits the reaction [Irinotecan results in increased expression of CXCL1 protein]] (PMID 27838229)
- 2-(1,3-dimethyl-2,6-dioxo-1,2,3,6-tetrahydro-7H-purin-7-yl)-N-(4-isopropylphenyl)acetamide inhibits the reaction [Toluene 2,4-Diisocyanate results in increased phosphorylation of GSK3B protein] (PMID 30517707)
- 2-(1,3-dimethyl-2,6-dioxo-1,2,3,6-tetrahydro-7H-purin-7-yl)-N-(4-isopropylphenyl)acetamide inhibits the reaction [diisononyl phthalate promotes the reaction [Fluorescein-5-isothiocyanate results in increased expression of IL13 protein]] (PMID 28240277)
- 2-(1,3-dimethyl-2,6-dioxo-1,2,3,6-tetrahydro-7H-purin-7-yl)-N-(4-isopropylphenyl)acetamide inhibits the reaction [Toluene 2,4-Diisocyanate results in increased secretion of IL13 protein] (PMID 30517707)
- 2-(1,3-dimethyl-2,6-dioxo-1,2,3,6-tetrahydro-7H-purin-7-yl)-N-(4-isopropylphenyl)acetamide inhibits the reaction [Toluene 2,4-Diisocyanate results in increased secretion of IL18 protein] (PMID 30517707)
- 2-(1,3-dimethyl-2,6-dioxo-1,2,3,6-tetrahydro-7H-purin-7-yl)-N-(4-isopropylphenyl)acetamide inhibits the reaction [2-chloroethyl ethyl sulfide results in increased expression of IL1B protein] (PMID 29535050)
- 2-(1,3-dimethyl-2,6-dioxo-1,2,3,6-tetrahydro-7H-purin-7-yl)-N-(4-isopropylphenyl)acetamide inhibits the reaction [carvacrol inhibits the reaction [Irinotecan results in increased expression of IL1B protein]] (PMID 27838229)
- 2-(1,3-dimethyl-2,6-dioxo-1,2,3,6-tetrahydro-7H-purin-7-yl)-N-(4-isopropylphenyl)acetamide inhibits the reaction [[Ovalbumin co-treated with Formaldehyde] results in increased expression of and results in increased secretion of IL4 protein] (PMID 23671638)
- 2-(1,3-dimethyl-2,6-dioxo-1,2,3,6-tetrahydro-7H-purin-7-yl)-N-(4-isopropylphenyl)acetamide inhibits the reaction [Toluene 2,4-Diisocyanate results in increased secretion of IL4 protein] (PMID 30517707)
- 2-(1,3-dimethyl-2,6-dioxo-1,2,3,6-tetrahydro-7H-purin-7-yl)-N-(4-isopropylphenyl)acetamide inhibits the reaction [Toluene 2,4-Diisocyanate results in increased secretion of IL5 protein] (PMID 30517707)
- 2-(1,3-dimethyl-2,6-dioxo-1,2,3,6-tetrahydro-7H-purin-7-yl)-N-(4-isopropylphenyl)acetamide inhibits the reaction [diisononyl phthalate promotes the reaction [Fluorescein-5-isothiocyanate results in increased expression of IL6 protein]] (PMID 28240277)
- 2-(1,3-dimethyl-2,6-dioxo-1,2,3,6-tetrahydro-7H-purin-7-yl)-N-(4-isopropylphenyl)acetamide inhibits the reaction [Toluene 2,4-Diisocyanate results in increased secretion of IL6 protein] (PMID 30517707)
- 2-(1,3-dimethyl-2,6-dioxo-1,2,3,6-tetrahydro-7H-purin-7-yl)-N-(4-isopropylphenyl)acetamide inhibits the reaction [tri-o-cresyl phosphate results in increased expression of and results in increased phosphorylation of MLKL protein] (PMID 38653376)
- 2-(1,3-dimethyl-2,6-dioxo-1,2,3,6-tetrahydro-7H-purin-7-yl)-N-(4-isopropylphenyl)acetamide inhibits the reaction [2-chloroethyl ethyl sulfide results in increased expression of MMP9 protein] (PMID 29535050)
- 2-(1,3-dimethyl-2,6-dioxo-1,2,3,6-tetrahydro-7H-purin-7-yl)-N-(4-isopropylphenyl)acetamide inhibits the reaction [carvacrol inhibits the reaction [Irinotecan results in increased activity of MPO protein]] (PMID 27838229)
- 2-(1,3-dimethyl-2,6-dioxo-1,2,3,6-tetrahydro-7H-purin-7-yl)-N-(4-isopropylphenyl)acetamide inhibits the reaction [cinnamaldehyde results in increased activity of MPO protein] (PMID 21466812)
- 2-(1,3-dimethyl-2,6-dioxo-1,2,3,6-tetrahydro-7H-purin-7-yl)-N-(4-isopropylphenyl)acetamide inhibits the reaction [tri-o-cresyl phosphate results in decreased expression of NMNAT2 protein] (PMID 38653376)
- [2-(1,3-dimethyl-2,6-dioxo-1,2,3,6-tetrahydro-7H-purin-7-yl)-N-(4-isopropylphenyl)acetamide co-treated with diisononyl phthalate] promotes the reaction [Fluorescein-5-isothiocyanate results in increased phosphorylation of RELA protein] (PMID 28240277)
- 2-(1,3-dimethyl-2,6-dioxo-1,2,3,6-tetrahydro-7H-purin-7-yl)-N-(4-isopropylphenyl)acetamide inhibits the reaction [tri-o-cresyl phosphate results in increased expression of and results in increased phosphorylation of RIPK1 protein] (PMID 38653376)
- 2-(1,3-dimethyl-2,6-dioxo-1,2,3,6-tetrahydro-7H-purin-7-yl)-N-(4-isopropylphenyl)acetamide inhibits the reaction [tri-o-cresyl phosphate results in increased expression of SARM1 protein] (PMID 38653376)
- 2-(1,3-dimethyl-2,6-dioxo-1,2,3,6-tetrahydro-7H-purin-7-yl)-N-(4-isopropylphenyl)acetamide inhibits the reaction [tri-o-cresyl phosphate results in decreased expression of STMN2 protein] (PMID 38653376)
- 2-(1,3-dimethyl-2,6-dioxo-1,2,3,6-tetrahydro-7H-purin-7-yl)-N-(4-isopropylphenyl)acetamide inhibits the reaction [[Ovalbumin co-treated with Formaldehyde] results in increased expression of TAC1 protein] (PMID 23671638)
- 2-(1,3-dimethyl-2,6-dioxo-1,2,3,6-tetrahydro-7H-purin-7-yl)-N-(4-isopropylphenyl)acetamide inhibits the reaction [Acetaminophen results in increased secretion of TNF protein] (PMID 20720158)
- 2-(1,3-dimethyl-2,6-dioxo-1,2,3,6-tetrahydro-7H-purin-7-yl)-N-(4-isopropylphenyl)acetamide inhibits the reaction [carvacrol inhibits the reaction [Irinotecan results in increased expression of TNF protein]] (PMID 27838229)
- 2-(1,3-dimethyl-2,6-dioxo-1,2,3,6-tetrahydro-7H-purin-7-yl)-N-(4-isopropylphenyl)acetamide inhibits the reaction [diisononyl phthalate promotes the reaction [Fluorescein-5-isothiocyanate results in increased expression of TPSAB1 protein]] (PMID 28240277)
- 2-(1,3-dimethyl-2,6-dioxo-1,2,3,6-tetrahydro-7H-purin-7-yl)-N-(4-isopropylphenyl)acetamide binds to and results in decreased activity of TRPA1 protein (PMID 19458046)
- 2-(1,3-dimethyl-2,6-dioxo-1,2,3,6-tetrahydro-7H-purin-7-yl)-N-(4-isopropylphenyl)acetamide inhibits the reaction [4-hydroxy-2-nonenal results in increased activity of TRPA1 protein] (PMID 21689654)
- 2-(1,3-dimethyl-2,6-dioxo-1,2,3,6-tetrahydro-7H-purin-7-yl)-N-(4-isopropylphenyl)acetamide inhibits the reaction [allyl isothiocyanate results in increased activity of TRPA1 protein] (PMID 21689654, 27735854)
- 2-(1,3-dimethyl-2,6-dioxo-1,2,3,6-tetrahydro-7H-purin-7-yl)-N-(4-isopropylphenyl)acetamide inhibits the reaction [cinnamaldehyde results in increased activity of TRPA1 protein] (PMID 21689654)
- 2-(1,3-dimethyl-2,6-dioxo-1,2,3,6-tetrahydro-7H-purin-7-yl)-N-(4-isopropylphenyl)acetamide inhibits the reaction [diisononyl phthalate promotes the reaction [Fluorescein-5-isothiocyanate results in increased expression of TRPA1 mRNA]] (PMID 28240277)
- 2-(1,3-dimethyl-2,6-dioxo-1,2,3,6-tetrahydro-7H-purin-7-yl)-N-(4-isopropylphenyl)acetamide inhibits the reaction [diisononyl phthalate promotes the reaction [Fluorescein-5-isothiocyanate results in increased expression of TRPA1 protein]] (PMID 28240277)
- [2-(1,3-dimethyl-2,6-dioxo-1,2,3,6-tetrahydro-7H-purin-7-yl)-N-(4-isopropylphenyl)acetamide co-treated with diisononyl phthalate] promotes the reaction [Fluorescein-5-isothiocyanate results in increased expression of TSLP protein] (PMID 28240277)

Effects on cell and tissue processes:
- 2-(1,3-dimethyl-2,6-dioxo-1,2,3,6-tetrahydro-7H-purin-7-yl)-N-(4-isopropylphenyl)acetamide inhibits the reaction [safranal results in increased behavioral response to pain] (PMID 30636360)
- 2-(1,3-dimethyl-2,6-dioxo-1,2,3,6-tetrahydro-7H-purin-7-yl)-N-(4-isopropylphenyl)acetamide inhibits the reaction [[hydroquinone affects calcium channel activity] which results in increased import of Calcium], in Ganglia, Spinal, Neurons, Cells, Cultured (PMID 28790335)
- 2-(1,3-dimethyl-2,6-dioxo-1,2,3,6-tetrahydro-7H-purin-7-yl)-N-(4-isopropylphenyl)acetamide inhibits the reaction [[Ovalbumin co-treated with Formaldehyde] results in increased eosinophil extravasation], in Lung (PMID 23671638)
- 2-(1,3-dimethyl-2,6-dioxo-1,2,3,6-tetrahydro-7H-purin-7-yl)-N-(4-isopropylphenyl)acetamide inhibits the reaction [Toluene 2,4-Diisocyanate results in increased eosinophil extravasation], in Lung, Eosinophils (PMID 30517707)
- 2-(1,3-dimethyl-2,6-dioxo-1,2,3,6-tetrahydro-7H-purin-7-yl)-N-(4-isopropylphenyl)acetamide inhibits the reaction [carvacrol inhibits the reaction [Irinotecan results in decreased glutathione biosynthetic process]], in Jejunum (PMID 27838229)
- 2-(1,3-dimethyl-2,6-dioxo-1,2,3,6-tetrahydro-7H-purin-7-yl)-N-(4-isopropylphenyl)acetamide inhibits the reaction [Toluene 2,4-Diisocyanate results in increased IgE immunoglobulin complex, circulating], in Serum (PMID 30517707)
- 2-(1,3-dimethyl-2,6-dioxo-1,2,3,6-tetrahydro-7H-purin-7-yl)-N-(4-isopropylphenyl)acetamide inhibits the reaction [diisononyl phthalate promotes the reaction [Fluorescein-5-isothiocyanate results in increased IgG immunoglobulin complex, circulating]], in Serum (PMID 28240277)
- 2-(1,3-dimethyl-2,6-dioxo-1,2,3,6-tetrahydro-7H-purin-7-yl)-N-(4-isopropylphenyl)acetamide inhibits the reaction [carvacrol inhibits the reaction [Irinotecan results in increased inflammatory response]], in Jejunum (PMID 27838229)
- 2-(1,3-dimethyl-2,6-dioxo-1,2,3,6-tetrahydro-7H-purin-7-yl)-N-(4-isopropylphenyl)acetamide inhibits the reaction [Toluene 2,4-Diisocyanate results in increased inflammatory response], in Lung (PMID 30517707)
- 2-(1,3-dimethyl-2,6-dioxo-1,2,3,6-tetrahydro-7H-purin-7-yl)-N-(4-isopropylphenyl)acetamide inhibits the reaction [[Ovalbumin co-treated with Formaldehyde] results in increased interleukin-1 beta production], in Lung (PMID 23671638)
- 2-(1,3-dimethyl-2,6-dioxo-1,2,3,6-tetrahydro-7H-purin-7-yl)-N-(4-isopropylphenyl)acetamide inhibits the reaction [[Ovalbumin co-treated with Formaldehyde] results in increased interleukin-4 production], in Lung (PMID 23671638)
- 2-(1,3-dimethyl-2,6-dioxo-1,2,3,6-tetrahydro-7H-purin-7-yl)-N-(4-isopropylphenyl)acetamide inhibits the reaction [diisononyl phthalate promotes the reaction [Fluorescein-5-isothiocyanate results in increased leukocyte migration involved in inflammatory response]], in Skin (PMID 28240277)
- 2-(1,3-dimethyl-2,6-dioxo-1,2,3,6-tetrahydro-7H-purin-7-yl)-N-(4-isopropylphenyl)acetamide inhibits the reaction [carvacrol inhibits the reaction [Irinotecan results in increased lipid catabolic process]], in Jejunum (PMID 27838229)
- 2-(1,3-dimethyl-2,6-dioxo-1,2,3,6-tetrahydro-7H-purin-7-yl)-N-(4-isopropylphenyl)acetamide inhibits the reaction [diisononyl phthalate promotes the reaction [[Fluorescein-5-isothiocyanate results in increased expression of TPSAB1 protein] which results in increased mast cell degranulation]], in Mast Cells (PMID 28240277)
- 2-(1,3-dimethyl-2,6-dioxo-1,2,3,6-tetrahydro-7H-purin-7-yl)-N-(4-isopropylphenyl)acetamide inhibits the reaction [diisononyl phthalate promotes the reaction [Fluorescein-5-isothiocyanate results in increased mast cell degranulation]], in Mast Cells (PMID 28240277)
- 2-(1,3-dimethyl-2,6-dioxo-1,2,3,6-tetrahydro-7H-purin-7-yl)-N-(4-isopropylphenyl)acetamide inhibits the reaction [carvacrol inhibits the reaction [Irinotecan results in increased necrotic cell death]], in Jejunum (PMID 27838229)
- 2-(1,3-dimethyl-2,6-dioxo-1,2,3,6-tetrahydro-7H-purin-7-yl)-N-(4-isopropylphenyl)acetamide inhibits the reaction [[Ovalbumin co-treated with Formaldehyde] results in increased neutrophil extravasation], in Lung (PMID 23671638)
- 2-(1,3-dimethyl-2,6-dioxo-1,2,3,6-tetrahydro-7H-purin-7-yl)-N-(4-isopropylphenyl)acetamide inhibits the reaction [Toluene 2,4-Diisocyanate results in increased neutrophil extravasation], in Lung, Neutrophils (PMID 30517707)
- 2-(1,3-dimethyl-2,6-dioxo-1,2,3,6-tetrahydro-7H-purin-7-yl)-N-(4-isopropylphenyl)acetamide inhibits the reaction [diisononyl phthalate promotes the reaction [Fluorescein-5-isothiocyanate affects neutrophil homeostasis]], in Blood (PMID 28240277)
- 2-(1,3-dimethyl-2,6-dioxo-1,2,3,6-tetrahydro-7H-purin-7-yl)-N-(4-isopropylphenyl)acetamide inhibits the reaction [carvacrol inhibits the reaction [Irinotecan results in increased nitric oxide biosynthetic process]], in Jejunum (PMID 27838229)
- 2-(1,3-dimethyl-2,6-dioxo-1,2,3,6-tetrahydro-7H-purin-7-yl)-N-(4-isopropylphenyl)acetamide inhibits the reaction [sodium persulfate results in increased positive regulation of cytosolic calcium ion concentration], in Ganglia, Spinal, Neurons, Cells, Cultured, Intracellular Space (PMID 30738091)
- 2-(1,3-dimethyl-2,6-dioxo-1,2,3,6-tetrahydro-7H-purin-7-yl)-N-(4-isopropylphenyl)acetamide inhibits the reaction [[TRPA1 protein results in increased susceptibility to sodium persulfate] which results in increased positive regulation of cytosolic calcium ion concentration], in HEK293 Cells (PMID 30738091)
- 2-(1,3-dimethyl-2,6-dioxo-1,2,3,6-tetrahydro-7H-purin-7-yl)-N-(4-isopropylphenyl)acetamide inhibits the reaction [allyl isothiocyanate results in increased positive regulation of release of sequestered calcium ion into cytosol], in Ganglia, Spinal, Neurons, Cells, Cultured (PMID 30636360)
- 2-(1,3-dimethyl-2,6-dioxo-1,2,3,6-tetrahydro-7H-purin-7-yl)-N-(4-isopropylphenyl)acetamide inhibits the reaction [safranal results in increased positive regulation of release of sequestered calcium ion into cytosol], in Ganglia, Spinal, Neurons, Cells, Cultured (PMID 30636360)
- 2-(1,3-dimethyl-2,6-dioxo-1,2,3,6-tetrahydro-7H-purin-7-yl)-N-(4-isopropylphenyl)acetamide inhibits the reaction [Toluene 2,4-Diisocyanate results in increased positive regulation of T-helper 2 cell cytokine production], in Lung (PMID 30517707)
- 2-(1,3-dimethyl-2,6-dioxo-1,2,3,6-tetrahydro-7H-purin-7-yl)-N-(4-isopropylphenyl)acetamide inhibits the reaction [hydroquinone results in increased sensory perception of pain], in Foot (PMID 28790335)
- 2-(1,3-dimethyl-2,6-dioxo-1,2,3,6-tetrahydro-7H-purin-7-yl)-N-(4-isopropylphenyl)acetamide inhibits the reaction [allyl isothiocyanate results in increased transepithelial transport], in Colon, Intestinal Mucosa (PMID 27735854)
